Pathway: glycine biosynthesis
Organism: Bacteroides thetaiotaomicron (strain ATCC 29148 / DSM 2079 / JCM 5827 / CCUG 10774 / NCTC 10582 / VPI-5482 / E50)

Class: Amino-acid biosynthesis

Sub-pathway: glycine from L-serine
Step 1 of 1: Serine hydroxymethyltransferase, gene glyA (BT_0738), UniProt Q8A9S7, EC 2.1.2.1
  (6R)-5,10-methylene-5,6,7,8-tetrahydrofolate + glycine + H2O = (6S)-5,6,7,8-tetrahydrofolate + L-serine [RHEA:15481]
  Cofactors: pyridoxal 5'-phosphate
  Location: Cytoplasm
  Function: Catalyzes the reversible interconversion of serine and glycine with tetrahydrofolate (THF) serving as the one-carbon carrier. This reaction serves as the major source of one-carbon groups required for the biosynthesis of purines, thymidylate, methionine, and other important biomolecules. Also exhibits THF-independent aldolase activity toward beta-hydroxyamino acids, producing glycine and aldehydes, via a retro-aldol mechanism.
  Evidence for the pathway: by sequence model
